Organism: Homo sapiens

## Subunits
Bromodomain-containing protein 4 (BRD4, UniProt O60885). Chromatin reader protein that recognizes and binds acetylated histones and plays a key role in transmission of epigenetic memory across cell divisions and transcription regulation. Remains associated with acetylated chromatin throughout the entire cell cycle and provides epigenetic memory for postmitotic G1 gene transcription by preserving acetylated chromatin status and maintaining high-order chromatin structure. During interphase, plays a key role in regulating the transcription of signal-inducible genes by associating with the P-TEFb complex and recruiting it to promoters: BRD4 is required to form the transcriptionally active P-TEFb complex by displacing negative regulators such as HEXIM1 and 7SKsnRNA complex from P-TEFb, thereby transforming it into an active form that can then phosphorylate the C-terminal domain (CTD) of RNA polymerase II. Promotes phosphorylation of 'Ser-2' of the C-terminal domain (CTD) of RNA polymerase II. According to a report, directly acts as an atypical protein kinase and mediates phosphorylation of 'Ser-2' of the C-terminal domain (CTD) of RNA polymerase II; these data however need additional evidences in vivo (PubMed:22509028). In addition to acetylated histones, also recognizes and binds acetylated RELA, leading to further recruitment of the P-TEFb complex and subsequent activation of NF-kappa-B. Also acts as a regulator of p53/TP53-mediated transcription: following phosphorylation by CK2, recruited to p53/TP53 specific target promoters.
Cyclin-T1 (CCNT1, UniProt O60563). Regulatory subunit of the cyclin-dependent kinase pair (CDK9/cyclin-T1) complex, also called positive transcription elongation factor B (P-TEFb), which is proposed to facilitate the transition from abortive to productive elongation by phosphorylating the CTD (carboxy-terminal domain) of the large subunit of RNA polymerase II (RNA Pol II). In case of HIV or SIV infections, binds to the transactivation domain of the viral nuclear transcriptional activator, Tat, thereby increasing Tat's affinity for the transactivating response RNA element (TAR RNA). Serves as an essential cofactor for Tat, by promoting RNA Pol II activation, allowing transcription of viral genes.
Cell division protein kinase 9 (CDK9, UniProt P50750), EC 2.7.11.22; 2.7.11.23. Member of the cyclin-dependent kinase pair (CDK9/cyclin- T) complex, also called positive transcription elongation factor b (P-TEFb), which facilitates the transition from abortive to production elongation by phosphorylating the CTD (C-terminal domain) of the large subunit of RNA polymerase II (RNAP II), SUPT5H and RDBP. The CDK9/cyclin-K complex has also a kinase activity toward CTD of RNAP II and can substitute for P-TEFb in vitro
Mediator of RNA polymerase II transcription subunit 1 (MED1, UniProt Q15648). Component of the Mediator complex, a coactivator involved in the regulated transcription of nearly all RNA polymerase II-dependent genes. Mediator functions as a bridge to convey information from gene-specific regulatory proteins to the basal RNA polymerase II transcription machinery. Mediator is recruited to promoters by direct interactions with regulatory proteins and serves as a scaffold for the assembly of a functional preinitiation complex with RNA polymerase II and the general transcription factors.

Enzyme or complex: P-TEFb-BRD4-TRAP220 complex